MNXR99570: Ferrioxamine Fe III reduction and offloading

Reaction: 2 Fe(2+) (MNXM1370983) + riboflavin (MNXM270) + 2 ferrioxamine E (MNXM97708) = 2 Ferrioxamine-E-fe (MNXM146392) + 4a,5-dihydroriboflavin (MNXM727501)
Not balanced or not checked.
Compounds:
- Fe(2+) (MNXM1370983; chebi:29033), Fe, charge 2, SMILES [Fe+2]
- riboflavin (MNXM270; chebi:57986), C17H19N4O6, charge -1, SMILES CC1=C(C)C=C2C(=C1)N=C1C(=O)[N-]C(=O)N=C1N2C[C@H](O)[C@H](O)[C@H](O)CO
- ferrioxamine E (MNXM97708; chebi:60261), C27H45FeN6O9, charge 0, SMILES O=C1CCC2=O~[Fe]3456ON(CCCCCN1)C(=O~3)CCC(=O)NCCCCCN(O4)C(=O~5)CCC(=O)NCCCCCN2O6
- Ferrioxamine-E-fe (MNXM146392; biggM:feroxEfe)
- 4a,5-dihydroriboflavin (MNXM727501; chebi:8798), C17H22N4O6, charge 0, SMILES CC1=C(C)C=C2C(=C1)NC1C(=O)NC(=O)N=C1N2C[C@H](O)[C@H](O)[C@H](O)CO

The same reaction in each source database:
- BiGG FEROXEFER3 (Ferrioxamine Fe III reduction and offloading): 2 Fe2+ mitochondria + 2 H+ + Riboflavin C17H20N4O6 + 2 Ferrioxamine-E = Reduced riboflavin + 2 Ferrioxamine-E-fe
